Complex: DNA base excision repair complex
Species: Homo sapiens
Database: CORUM
Synonyms: BER complex; LIG3-PARP1-PARP2-POLB-XRCC1 complex
Functions: DNA binding; nucleus; DNA repair; base-excision repair; DNA damage response
Cell line: HeLa cells
Purification: pull down
Reference: PMID 11948190

Subunits (5):
- LIG3 (DNA ligase 3): DNA ligase 3
- PARP1 (poly(ADP-ribose) polymerase 1): Poly [ADP-ribose] polymerase 1
- PARP2 (poly(ADP-ribose) polymerase 2): Poly [ADP-ribose] polymerase 2
- POLB (DNA polymerase beta): DNA polymerase beta
- XRCC1 (X-ray repair cross complementing 1): DNA repair protein XRCC1
